Experimental design
Simulation and estimation of gene number in a biological pathway using almost complete saturation mutagenesis screening of haploid mouse cells. Masahiro Tokunaga, et al. BMC Genomics. 2014;15(1):1016. PMC4301880, F1

Experimental design. (A) Biosynthetic pathway of GPI-anchored proteins. GPI-anchor precursors are synthesized and attached to proteins in the endoplasmic reticulum (ER). The resulting GPI-anchored proteins are expressed at the cell surface. Out of 26 genes involved in this pathway, four (shown in red) were excluded from our screening (see text). Dol-P-Man, dolichol-phosphate-mannose. (B) Schematic screening procedure. (C) Functional complementation assay. Upper, principle of the assay. Lower, representative culture fields of Pigl m mutant ESCs unrestored (left) and restored (right) by plasmid transfection (scale bars, 50 μm). For clarity, original images shown in Additional file : Figure S1C were trimmed.

Candidate Homo sapiens genes, from OCR of the figure and alias matching: PIGM, PIGX, PIGW, PIGL, PIGA, PIGG, PIGV, PIGH, DPM2, PIGP, PIGK, PIGS, PIGT, PIGU, GPAA1, DPM3, DPM1, PIGN, MPDU1, PIGF, PIGO, PIGB, PGAP2
Candidate Mus musculus genes, from OCR of the figure and alias matching: Pigm, Pigx, Pigw, Pigl, Piga, Pigg, Pigv, Pigh, Dpm2, Pigp, Pigk, Pigs, Pigt, Pigu, Gpaa1, Dpm3, Dpm1, Pign, Mpdu1, Pigf, Pigo, Pigb, Pgap2
